Pathway figure: Aerotactic signaling
Paper: Bacterial Locomotion and Signal Transduction. Michael D. Manson, et al. J Bacteriol. 1998 Mar;180(5):1009-1022. PMC106986, F4

Caption: Aerotactic signaling. Aer is an FAD-binding protein that is an oxygen sensor for positive aerotaxis in E. coli. Aer may sense the redox state of a component of the electron transport chain and communicate with the chemotaxis signaling pathway through a conserved, MCP-like cytoplasmic domain. Tsr may act as a second sensor for aerotaxis, possibly by measuring the proton motive force.
